LTBP3: pathway-derived functional interactions
Reactome functional interaction network. Organism: Homo sapiens.

- LTBP3 is functionally linked, without direction, to [same complex, shared input] TGFB1, TGFB2, TGFB3.